Caption: BBR and its derivatives are involved in platelet adhesion and aggregation mechanisms. They influence the platelet adhesion and aggregation by inhibiting the PI3K/Akt pathway to suppress platelet activation, regulating AR/NOX/GR activity, reducing ROS levels, and affecting thrombus formation, sharp arrows (→) indicate stimulation, and blunt arrows (⊥) indicate inhibition. The figure was drawn using Figdraw
Paper: Berberine and its derivatives: mechanisms of action in myocardial vascular endothelial injury - a review. Wenhui Zhang, et al. Front Pharmacol. 2025;16(NA). PMC11914797, F6
Pathway figure: BBR and its derivatives are involved in platelet adhesion and aggregation mechanisms
